RANBP9: pathway-derived functional interactions
Reactome functional interaction network. Organism: Homo sapiens.

RANBP9 acts on [activation, catalysis] HRAS.
RANBP9 acts on [catalysis] KRAS, LDHA, NRAS, PKM, RPS27A, UBA52, UBB, UBC.
RANBP9 is functionally linked, without direction, to [same complex, shared input] L1CAM, SOS1.
RANBP9 is functionally linked, without direction, to [same complex] ARMC8, GID4, GID8, MAEA, MKLN1, RMND5A, RMND5B, WDR26.
RANBP9 is functionally linked, without direction, to [same reaction] AR.
RANBP9 is inhibited by (-) [inhibition, same complex, shared input] HGF, MET.
RANBP9 is inhibited by (-) [inhibition, shared input] RANBP10.